Regulon: MetJ regulon
Organism: Shewanella sediminis HAW-EB3
Source: RegPrecise 3
Regulator type: Transcription factor
Regulation mode: repressor
Size: 15 genes in 13 operons
Method: comparative genomics reconstruction; positions are relative to the first gene's start codon
Biological process: Methionine biosynthesis; Methionine metabolism
Effector: S-adenosylmethionine
Regulator family: MetJ
Regulator locus tag: Ssed_4042
Regulog: MetJ - Shewanellaceae

Regulated operons:
- metT. Sites: AGAAGTAA-(0)-AAACATCT at -199 (score 5.6); AAACATCT-(0)-AGACGTCT at -191 (score 7.1); AGACGTCT-(0)-ATAAATCT at -167 (score 6.3). Genes: metT (Ssed_3934): Methionine transporter MetT, NhaC antiporter family.
- metB-metL. Sites: GGACGTCT-(0)-AAATGGCT at -125 (score 6); AGACGTCC-(0)-AGACATCT at -71 (score 7.2). Genes: metB (Ssed_4041): Cystathionine gamma-synthase (EC 2.5.1.48); metL (Ssed_4040): Aspartokinase (EC 2.7.2.4) / Homoserine dehydrogenase (EC 1.1.1.3).
- COG3126-metA. Sites: GGACATGT-(0)-AGACATCC at -48 (score 5.7); AGACATCC-(0)-AGAAGTCT at -40 (score 6.7); AGAAGTCT-(0)-TGATGTAT at -32 (score 5.6). Genes: COG3126 (Ssed_1471): Lipoprotein-related protein; metA (Ssed_1472): Homoserine O-succinyltransferase (EC 2.3.1.46).
- metK. Sites: GGCCGTCT-(0)-AGATGTAG at -61 (score 5.4); AGATGTAG-(0)-ATACTTCT at -53 (score 5.2). Genes: metK (Ssed_0873): S-adenosylmethionine synthetase (EC 2.5.1.6).
- metY. Sites: AAATATTT-(0)-AGACTTCT at -69 (score 5.9); AGACTTCT-(0)-AGACGTCC at -61 (score 7). Genes: metY (Ssed_3283): O-acetylhomoserine sulfhydrylase (EC 2.5.1.49) / O-succinylhomoserine sulfhydrylase (EC 2.5.1.48).
- metR. Sites: ACACATTT-(0)-GGGCGTCT at -116 (score 5); GGGCGTCT-(0)-GGACGTCT at -108 (score 6.3); GGACGTCT-(0)-AGAAGTTT at -100 (score 6.4). Genes: metR (Ssed_3556): Homocysteine-responsive transcriptional regulator of methionine metabolism, LysR family.
- metH. Sites: AGACGTCT-(0)-ATACGTAT at -54 (score 6.7); ATACGTAT-(0)-AAACATCT at -46 (score 6.1). Genes: metH (Ssed_3739): 5-methyltetrahydrofolate--homocysteine methyltransferase (EC 2.1.1.13).
- metF. Sites: GGATGTAT-(0)-AGACGTCC at -71 (score 6.3); AGACGTCC-(0)-AAACGTCT at -63 (score 7.1). Genes: metF (Ssed_4039): 5,10-methylenetetrahydrofolate reductase (EC 1.5.1.20).
- metJ. Sites: AGATGTCT-(0)-GGACGTCT at -178 (score 7); GGACGTCT-(0)-AAATGTAC at -170 (score 6); AGCCATTT-(0)-AGACGTCC at -124 (score 6.3); AGACGTCC-(0)-AAACATAT at -116 (score 6.4); AAACATAT-(0)-AGAAATCT at -108 (score 6). Genes: metJ (Ssed_4042): S-adenosylmethionine-responsive transcriptional repressor MetJ.
- msrA. Sites: AGACATCT-(0)-AGCCGTCC at -79 (score 6.7); AGCCGTCC-(0)-AGACGTTC at -71 (score 6.3). Genes: msrA (Ssed_2331): Peptide methionine sulfoxide reductase MsrA (EC 1.8.4.11).
- btuB. Sites: AGACATTT-(0)-ATACGTAT at -452 (score 6); ATACGTAT-(0)-AGACGTCT at -444 (score 6.7). Genes: btuB (Ssed_3559): TonB-dependent outer membrane transporter for vitamin B12.
- metE. Sites: AAACTTCT-(0)-AGACGTCC at -129 (score 6.6); AGACGTCC-(0)-AGACGCCC at -121 (score 6.5). Genes: metE (Ssed_3555): 5-methyltetrahydropteroyltriglutamate--homocysteine methyltransferase (EC 2.1.1.14).
- metC. Sites: AGCCGTTT-(0)-AGATGTTA at -10 (score 5.4); AGATGTTA-(0)-AGATGGCT at -2 (score 5.3). Genes: metC (Ssed_2496): Cystathionine beta-lyase (EC 4.4.1.8).
